EC 2.4.1.212: hyaluronan synthase (BRENDA) (part 3 of 5)
Reaction: UDP-alpha-D-glucuronate + N-acetyl-beta-D-glucosaminyl-(1->4)-beta-D-glucuronosyl-(1->3)-[nascent hyaluronan] = UDP + beta-D-glucuronosyl-(1->3)-N-acetyl-beta-D-glucosaminyl-(1->4)-beta-D-glucuronosyl-(1->3)-[nascent hyaluronan]

Allison, D.D.; Wight, T.N.; Ripp, N.J.; Braun, K.R.; Grande-Allen, K.J. Endogenous overexpression of hyaluronan synthases within dynamically cultured collagen gels: Implications for vascular and valvular disease (2008), Biomaterials, 29, 2969-2976.
Organisms: Rattus norvegicus
Natural substrates and products: UDP-alpha-D-glucuronate + N-acetyl-beta-D-glucosaminyl-(1-4)-beta-D-glucuronosyl-(1-3)-[nascent hyaluronan] -> UDP + beta-D-glucuronosyl-(1-3)-N-acetyl-beta-D-glucosaminyl-(1-4)-beta-D-glucuronosyl-(1-3)-[nascent hyaluronan]; UDP-alpha-N-acetyl-D-glucosamine + beta-D-glucuronosyl-(1-3)-N-acetyl-beta-D-glucosaminyl-(1-4)-[nascent hyaluronan] -> UDP + N-acetyl-beta-D-glucosaminyl-(1-4)-beta-D-glucuronosyl-(1-3)-N-acetyl-beta-D-glucosaminyl-(1-4)-[nascent hyaluronan]
Source tissue: aortic smooth muscle
Application: medicine (an in vitro model is developed to study the biomechanical effects of excess hyaluronan, which is relevant to many cardiovascular events)
Names used: HAS; hyaluronan synthase

Mao, Z.; Chen, R.R. Recombinant synthesis of hyaluronan by Agrobacterium sp (2007), Biotechnol. Prog., 23, 1038-1042.
Organisms: Pasteurella multocida
Protein: hyaD (Q7BLV3)
Natural substrates and products: UDP-alpha-D-glucuronate + N-acetyl-beta-D-glucosaminyl-(1-4)-beta-D-glucuronosyl-(1-3)-[nascent hyaluronan] -> UDP + beta-D-glucuronosyl-(1-3)-N-acetyl-beta-D-glucosaminyl-(1-4)-beta-D-glucuronosyl-(1-3)-[nascent hyaluronan]; UDP-alpha-N-acetyl-D-glucosamine + beta-D-glucuronosyl-(1-3)-N-acetyl-beta-D-glucosaminyl-(1-4)-[nascent hyaluronan] -> UDP + N-acetyl-beta-D-glucosaminyl-(1-4)-beta-D-glucuronosyl-(1-3)-N-acetyl-beta-D-glucosaminyl-(1-4)-[nascent hyaluronan]
Cloning: the Escherichia coli expression vector pQE80L and the broad host range cloning vector pBBR122 are used
Purification: recombinant synthesis of hyaluronan is carried out with Agrobacterium sp. strain ATCC 31749, hyaluronan is primarly found in the culture medium
Names used: HAS; hyaluronan synthase; PmHAS

Bartolo, R.C.; Donald, J.A. The distribution of renal hyaluronan and the expression of hyaluronan synthases during water deprivation in the Spinifex hopping mouse, Notomys alexis (2007), Comp. Biochem. Physiol. A, 148, 853-860.
Organisms: Notomys alexis
Protein: HAS3 (Q27J86), HAS2 (Q27J87), HAS1 (Q27J88) (HAS3 (Q27J86): HAS3 fragment; Spinifex hopping mouse; HAS2 (Q27J87): HAS2 fragment; Spinifex hopping mouse; HAS1 (Q27J88): HAS1 fragment; Spinifex hopping mouse)
Natural substrates and products: UDP-alpha-D-glucuronate + N-acetyl-beta-D-glucosaminyl-(1-4)-beta-D-glucuronosyl-(1-3)-[nascent hyaluronan] -> UDP + beta-D-glucuronosyl-(1-3)-N-acetyl-beta-D-glucosaminyl-(1-4)-beta-D-glucuronosyl-(1-3)-[nascent hyaluronan]; UDP-alpha-N-acetyl-D-glucosamine + beta-D-glucuronosyl-(1-3)-N-acetyl-beta-D-glucosaminyl-(1-4)-[nascent hyaluronan] -> UDP + N-acetyl-beta-D-glucosaminyl-(1-4)-beta-D-glucuronosyl-(1-3)-N-acetyl-beta-D-glucosaminyl-(1-4)-[nascent hyaluronan]
Localisation: plasma membrane
Source tissue: kidney
Cloning: into a pCR2.1 vector for sequencing
Names used: HAS; HAS1; Has2; Has3; hyaluronan synthase

Nishitsuka, K.; Kashiwagi, Y.; Tojo, N.; Kanno, C.; Takahashi, Y.; Yamamoto, T.; Heldin, P.; Yamashita, H. Hyaluronan production regulation from porcine hyalocyte cell line by cytokines (2007), Exp. Eye Res., 85, 539-545.
Organisms: Sus scrofa
Natural substrates and products: UDP-alpha-D-glucuronate + N-acetyl-beta-D-glucosaminyl-(1-4)-beta-D-glucuronosyl-(1-3)-[nascent hyaluronan] -> UDP + beta-D-glucuronosyl-(1-3)-N-acetyl-beta-D-glucosaminyl-(1-4)-beta-D-glucuronosyl-(1-3)-[nascent hyaluronan]; UDP-alpha-N-acetyl-D-glucosamine + beta-D-glucuronosyl-(1-3)-N-acetyl-beta-D-glucosaminyl-(1-4)-[nascent hyaluronan] -> UDP + N-acetyl-beta-D-glucosaminyl-(1-4)-beta-D-glucuronosyl-(1-3)-N-acetyl-beta-D-glucosaminyl-(1-4)-[nascent hyaluronan]
Activators (+): platelet derived growth factor-BB (PDGF-BB); transforming growth factor-beta (TGF-beta)
Localisation: membrane
Source tissue: eye (vitreous body); PH-5 cell
Names used: Has2; hyaluronan synthase

Bourguignon, L.Y.; Gilad, E.; Peyrollier, K. Heregulin-mediated ErbB2-ERK signaling activates hyaluronan synthases leading to CD44-dependent ovarian tumor cell growth and migration (2007), J. Biol. Chem., 282, 19426-19441.
Organisms: Homo sapiens
Protein: HAS2 (Q92819), HAS1 (Q92839), HAS3 (Q96RV2) (HAS2 (Q92819): sequence used for preparation of siRNA; HAS1 (Q92839): sequence used for preparation of siRNA; HAS3 (Q96RV2): sequence used for preparation of siRNA)
Natural substrates and products: UDP-alpha-D-glucuronate + N-acetyl-beta-D-glucosaminyl-(1-4)-beta-D-glucuronosyl-(1-3)-[nascent hyaluronan] -> UDP + beta-D-glucuronosyl-(1-3)-N-acetyl-beta-D-glucosaminyl-(1-4)-beta-D-glucuronosyl-(1-3)-[nascent hyaluronan]; UDP-alpha-N-acetyl-D-glucosamine + beta-D-glucuronosyl-(1-3)-N-acetyl-beta-D-glucosaminyl-(1-4)-[nascent hyaluronan] -> UDP + N-acetyl-beta-D-glucosaminyl-(1-4)-beta-D-glucuronosyl-(1-3)-N-acetyl-beta-D-glucosaminyl-(1-4)-[nascent hyaluronan]
Activators (+): ERK (heregulin-mediated HAS isozyme phosphorylation/activation)
Inhibitors (-): AG825 (ErbB2 inhibitor, blocks the heregulin-mediated HAS isozyme phosphorylation/activation; ErbB2 inhibitor, blocks the heregulin-mediated HAS isozyme phosphorylation/activation; ErbB2 inhibitor, blocks the heregulin-mediated HAS isozyme phosphorylation/activation); siRNA; thiazolidinedione (ERK inhibitor, blocks the heregulin-mediated HAS isozyme phosphorylation/activation; ERK inhibitor, blocks the heregulin-mediated HAS isozyme phosphorylation/activation; ERK inhibitor, blocks the heregulin-mediated HAS isozyme phosphorylation/activation)
Specific activity: 0.0000000062 µmol/min/mg (HAS activity, HAS1siRNA + HAS2siRNA + HAS3siRNA treatment, plus heregulin); 0.0000000092 µmol/min/mg (HAS activity, HAS1siRNA + HAS2siRNA + HAS3siRNA treatment); 0.000000017 µmol/min/mg (HAS activity, HAS2siRNA treatment); 0.0000000175 µmol/min/mg (HAS activity, HAS1siRNA treatment); 0.0000000188 µmol/min/mg (HAS activity, HAS3siRNA treatment); 0.0000000222 µmol/min/mg (HAS activity, AG825 treatment); 0.0000000227 µmol/min/mg (HAS activity, HAS2siRNA treatment, plus heregulin); 0.000000023 µmol/min/mg (HAS activity, thiazolidinedione treatment); 0.0000000233 µmol/min/mg (HAS activity, no treatment, control); 0.0000000237 µmol/min/mg (HAS activity, scrambled sequence treatment, control); 0.0000000248 µmol/min/mg (HAS activity, HAS1siRNA treatment, plus heregulin); 0.000000025 µmol/min/mg (HAS activity, HAS3siRNA treatment, plus heregulin); 0.0000000257 µmol/min/mg (HAS activity, AG825 treatment, plus heregulin); 0.0000000263 µmol/min/mg (HAS activity, thiazolidinedione treatment, plus heregulin); 0.0000000583 µmol/min/mg (HAS activity, scrambled sequence treatment, control, plus heregulin); 0.0000000627 µmol/min/mg (HAS activity, no treatment, control, plus heregulin)
Source tissue: HEK-293 cell; ovary cancer cell; SKOV-3 cell (SKOV-3.ipl cell, the cell line is established from ascites that developed in a nu/nu mouse given an intraperitoneal injection of SK-OV-3 human ovarian carcinoma cell line); SKOV-3 cell (the SK-OV-3.ipl cell line is established from ascites that developed in a nu/nu mouse given an intraperitoneal injection of SK-OV-3 human ovarian carcinoma cell line)
Post-translational modification: phosphoprotein (ERK-mediated phosphorylation)
Molecular weight: 60000 Da (determined by SDS-PAGE and Western Blot analysis); 62000 Da (determined by SDS-PAGE and Western Blot analysis)
Cloning: the human HAS2 expression plasmid is prepared by inserting its coding sequence into the vector pcDNA 3.1/CT-GFP-TOPO
Application: medicine (heregulin activation of ErbB2-ERK signaling modulates HAS phosphorylation/activation and hyaluronan production leading to CD-44-mediated oncogenic events and ovarian cancer progression)
Names used: HAS1; Has2; Has3; hyaluronan synthase

Bharadwaj, A.G.; Rector, K.; Simpson, M.A. Inducible hyaluronan production reveals differential effects on prostate tumor cell growth and tumor angiogenesis (2007), J. Biol. Chem., 282, 20561-20572.
Organisms: Homo sapiens
Natural substrates and products: UDP-alpha-D-glucuronate + N-acetyl-beta-D-glucosaminyl-(1-4)-beta-D-glucuronosyl-(1-3)-[nascent hyaluronan] -> UDP + beta-D-glucuronosyl-(1-3)-N-acetyl-beta-D-glucosaminyl-(1-4)-beta-D-glucuronosyl-(1-3)-[nascent hyaluronan]; UDP-alpha-N-acetyl-D-glucosamine + beta-D-glucuronosyl-(1-3)-N-acetyl-beta-D-glucosaminyl-(1-4)-[nascent hyaluronan] -> UDP + N-acetyl-beta-D-glucosaminyl-(1-4)-beta-D-glucuronosyl-(1-3)-N-acetyl-beta-D-glucosaminyl-(1-4)-[nascent hyaluronan]
Source tissue: 22Rv1 cell; prostate cancer cell
Cloning: a plasmid encoding FLAG epitope-tagged HAS3 for transfection of human prostate tumor cells is constructed, Tet-inducible 22Rv1 cells are generated
Application: medicine (hyaluronan synthase 3 is the most dramatically up-regulated isozyme in metastatic prostate tumor cells)
Names used: Has3; hyaluronan synthase

Meran, S.; Thomas, D.; Stephens, P.; Martin, J.; Bowen, T.; Phillips, A.; Steadman, R. Involvement of hyaluronan in regulation of fibroblast phenotype (2007), J. Biol. Chem., 282, 25687-25697.
Organisms: Homo sapiens
Natural substrates and products: UDP-alpha-D-glucuronate + N-acetyl-beta-D-glucosaminyl-(1-4)-beta-D-glucuronosyl-(1-3)-[nascent hyaluronan] -> UDP + beta-D-glucuronosyl-(1-3)-N-acetyl-beta-D-glucosaminyl-(1-4)-beta-D-glucuronosyl-(1-3)-[nascent hyaluronan]; UDP-alpha-N-acetyl-D-glucosamine + beta-D-glucuronosyl-(1-3)-N-acetyl-beta-D-glucosaminyl-(1-4)-[nascent hyaluronan] -> UDP + N-acetyl-beta-D-glucosaminyl-(1-4)-beta-D-glucuronosyl-(1-3)-N-acetyl-beta-D-glucosaminyl-(1-4)-[nascent hyaluronan]
Activators (+): interleukin-1beta; transforming growth factor-beta1 (TGF-beta1)
Inhibitors (-): HAS1 siRNA
Source tissue: fibroblast (oral and dermal fibroblast)
Cloning: the coding sequence of HAS1 is cloned into the vector pCR3.1 for transfection of fibroblasts
Names used: HAS; hyaluronan synthase

Stuhlmeier, K.M. Hyaluronan production in synoviocytes as a consequence of viral infections: HAS1 activation by Epstein-Barr virus and synthetic double- and single-stranded viral RNA analogs (2008), J. Biol. Chem., 283, 16781-16789.
Organisms: Homo sapiens
Natural substrates and products: UDP-alpha-D-glucuronate + N-acetyl-beta-D-glucosaminyl-(1-4)-beta-D-glucuronosyl-(1-3)-[nascent hyaluronan] -> UDP + beta-D-glucuronosyl-(1-3)-N-acetyl-beta-D-glucosaminyl-(1-4)-beta-D-glucuronosyl-(1-3)-[nascent hyaluronan]; UDP-alpha-N-acetyl-D-glucosamine + beta-D-glucuronosyl-(1-3)-N-acetyl-beta-D-glucosaminyl-(1-4)-[nascent hyaluronan] -> UDP + N-acetyl-beta-D-glucosaminyl-(1-4)-beta-D-glucuronosyl-(1-3)-N-acetyl-beta-D-glucosaminyl-(1-4)-[nascent hyaluronan]
Activators (+): Epstein-Barr virus; interleukin-1beta; synthetic single-stranded poly(A); synthetic single-stranded poly(C); synthetic viral RNA analog poly(I,C)
Source tissue: fibroblast-like synoviocyte (FLS); synovial fibroblast
Names used: HAS1; hyaluronan synthase

Carulli, D.; Rhodes, K.E.; Fawcett, J.W. Upregulation of aggrecan, link protein 1, and hyaluronan synthases during formation of perineuronal nets in the rat cerebellum (2007), J. Comp. Neurol., 501, 83-94.
Organisms: Rattus norvegicus
Protein: female Sprague-Dawley rat
Natural substrates and products: UDP-alpha-D-glucuronate + N-acetyl-beta-D-glucosaminyl-(1-4)-beta-D-glucuronosyl-(1-3)-[nascent hyaluronan] -> UDP + beta-D-glucuronosyl-(1-3)-N-acetyl-beta-D-glucosaminyl-(1-4)-beta-D-glucuronosyl-(1-3)-[nascent hyaluronan]; UDP-alpha-N-acetyl-D-glucosamine + beta-D-glucuronosyl-(1-3)-N-acetyl-beta-D-glucosaminyl-(1-4)-[nascent hyaluronan] -> UDP + N-acetyl-beta-D-glucosaminyl-(1-4)-beta-D-glucuronosyl-(1-3)-N-acetyl-beta-D-glucosaminyl-(1-4)-[nascent hyaluronan]
Localisation: membrane
Source tissue: cerebellum; granule cell; neuron; perineuronal net (PNN)
Names used: HA2; HA3; HAS; hyaluronan synthase

Sim, G.S.; Lee, D.H.; Kim, J.H.; An, S.K.; Choe, T.B.; Kwon, T.J.; Pyo, H.B.; Lee, B.C. Black rice (Oryza sativa L. var. japonica) hydrolyzed peptides induce expression of hyaluronan synthase 2 gene in HaCaT keratinocytes (2007), J. Microbiol. Biotechnol., 17, 271-279.
Organisms: Homo sapiens
Protein: HAS2 (Q92819)
Natural substrates and products: UDP-alpha-D-glucuronate + N-acetyl-beta-D-glucosaminyl-(1-4)-beta-D-glucuronosyl-(1-3)-[nascent hyaluronan] -> UDP + beta-D-glucuronosyl-(1-3)-N-acetyl-beta-D-glucosaminyl-(1-4)-beta-D-glucuronosyl-(1-3)-[nascent hyaluronan]; UDP-alpha-N-acetyl-D-glucosamine + beta-D-glucuronosyl-(1-3)-N-acetyl-beta-D-glucosaminyl-(1-4)-[nascent hyaluronan] -> UDP + N-acetyl-beta-D-glucosaminyl-(1-4)-beta-D-glucuronosyl-(1-3)-N-acetyl-beta-D-glucosaminyl-(1-4)-[nascent hyaluronan]
Activators (+): black rice hydrolized peptides (BRP from germinated Oryza sativa L. var. japonica)
Localisation: plasma membrane (inner surface of the plasma membrane)
Source tissue: HaCaT cell; keratinocyte
Names used: Has2; hyaluronan synthase 2

Fischer, J.W.; Schroer, K. Regulation of hyaluronan synthesis by vasodilatory prostaglandins. Implications for atherosclerosis (2007), Thromb. Haemost., 98, 287-295.
Organisms: Mammalia
Natural substrates and products: UDP-alpha-D-glucuronate + N-acetyl-beta-D-glucosaminyl-(1-4)-beta-D-glucuronosyl-(1-3)-[nascent hyaluronan] -> UDP + beta-D-glucuronosyl-(1-3)-N-acetyl-beta-D-glucosaminyl-(1-4)-beta-D-glucuronosyl-(1-3)-[nascent hyaluronan]; UDP-alpha-N-acetyl-D-glucosamine + beta-D-glucuronosyl-(1-3)-N-acetyl-beta-D-glucosaminyl-(1-4)-[nascent hyaluronan] -> UDP + N-acetyl-beta-D-glucosaminyl-(1-4)-beta-D-glucuronosyl-(1-3)-N-acetyl-beta-D-glucosaminyl-(1-4)-[nascent hyaluronan]
Activators (+): interleukin-1beta; PDGF-BB; prostacyclin; prostaglandin E2; prostaglandin F2alpha; prostaglandin I2; TGFbeta1; TNFalpha
Inhibitors (-): 4-methylesculetin; 4-Methylumbelliferone
Localisation: plasma membrane
Source tissue: fibroblast; leukocyte; mesangial cell; oocyte; pericardial mesothelium; renal glomerulus; synoviocyte; uterine cervix; vascular smooth muscle cell
Names used: HAS; hyaluronan synthase

Sheng, J.Z.; Ling, P.X.; Zhu, X.Q.; Guo, X.P.; Zhang, T.M.; He, Y.L.; Wang, F.S. Use of induction promoters to regulate hyaluronan synthase and UDP-glucose-6-dehydrogenase of Streptococcus zooepidemicus expression in Lactococcus lactis: a case study of the regulation mechanism of hyaluronic acid polymer (2009), J. Appl. Microbiol., 107, 136-144.
Organisms: Streptococcus equi subsp. zooepidemicus
Variants: dual expression of hyaluronan synthase and UDP-glucose-6-dehydrogenase in Lactococcus lactis and study of the ratios of hyaluronan synthase expression level to the precursor sugar UDP-GlcA biosynthesis ability under different induction concentration collocations with nisin and lactose on the molecular weight of hyaluronan. The final weight-average molecular weight of hyaluronan correlates with the relative ratios of hyaluronan synthase expression level to the concentration of UDP-GlcA
Cloning: expression of both hyaluronan synthase and UDP-glucose-6-dehydrogenase in Lactococcus lactis

David-Raoudi, M.; Deschrevel, B.; Leclercq, S.; Galera, P.; Boumediene, K.; Pujol, J.P. Chondroitin sulfate increases hyaluronan production by human synoviocytes through differential regulation of hyaluronan synthases: Role of p38 and Akt (2009), Arthritis Rheum., 60, 760-770.
Organisms: Homo sapiens
Protein: HAS3 (O00219), HAS2 (Q92819), HAS1 (Q92839) (HAS3 (O00219): isoform HAS3; HAS2 (Q92819): isoform HAS2; HAS1 (Q92839): isoform HAS1)
Expression: up-regulated (chondroitin sulfate increases hyaluronan production by osteoarthritic fibroblast-like synoviocytes through up-regulation of the expression of HAS1 and HAS2 associated with activation of ERK-1/2, p38, and Akt, although to a lesser extent. Both p38 and Akt are involved in chondroitin sulfate-induced hyaluronan accumulation. IL-1 increases hyaluronan production and levels of mRNA for HAS1, HAS2, and HAS3. Chondroitin sulfate enhances the IL-1induced level of HAS2 mRNA and reduces the level of HAS3 mRNA. IL-1induced activation of p38 and JNK is slightly decreased by chondroitin sulfate, whereas that of ERK-1/2 and Akt is enhanced. More high molecular weight hyaluronan is found in chondroitin sulfate plus IL-1treated fibroblast-like synoviocytes than in fibroblast-like synoviocytes treated with IL-1 alone)
Source tissue: synoviocyte
Names used: Has2

Berdiaki, A.; Nikitovic, D.; Tsatsakis, A.; Katonis, P.; Karamanos, N.K.; Tzanakakis, G.N. bFGF induces changes in hyaluronan synthase and hyaluronidase isoform expression and modulates the migration capacity of fibrosarcoma cells (2009), Biochim. Biophys. Acta, 1790, 1258-1265.
Organisms: Homo sapiens
Protein: HAS1 (Q92839) (isoform HAS1)
Function: physiological function (mainly high molecular weight hyaluronan synthesized by isoform HAS1 regulates HT-1080 cell motility)
Expression: up-regulated (basic fibroblast growth factor bFGF increases HA-synthase-1 and -2 expression and enhances high molecular weight hyaluronan deposition in the pericellular matrix)
Source tissue: HT-1080 cell

Miyake, Y.; Sakurai, M.; Tanaka, S.; Tunjung, W.A.; Yokoo, M.; Matsumoto, H.; Aso, H.; Yamaguchi, T.; Sato, E. Expression of hyaluronan synthase 1 and distribution of hyaluronan during follicular atresia in pig ovaries (2009), Biol. Reprod., 80, 249-257.
Organisms: Sus scrofa
Function: physiological function (hyaluronan concentration in follicular fluids increases during atresia. Isoform HAS1 may be the dominant HAS protein in theca cells to produce hyaluronan in pig ovaries)
Expression: up-regulated (during atresia, HAS1 mRNA and protein expression is markedly up-regulated inovary. HAS2 and HAS3 mRNA expression levels are low and very low to undetectable, respectively)
Source tissue: macrophage (HAS1 expression is shown in 55.7% of SIRPA-positive macrophages in stage III follicles); ovarian follicle (expression of isoform HAS1 in theca cells of healthy and early atretic follicles of stage I and stage II and in progressing atretic stage III follicles); ovary; theca cell (expression of isoform HAS1 in theca cells of healthy and early atretic follicles of stage I and stage II and in progressing atretic stage III follicles)

Adamia, S.; Reichert, A.A.; Kuppusamy, H.; Kriangkum, J.; Ghosh, A.; Hodges, J.J.; Pilarski, P.M.; Treon, S.P.; Mant, M.J.; Reiman, T.; Belch, A.R.; Pilarski, L.M. Inherited and acquired variations in the hyaluronan synthase 1 (HAS1) gene may contribute to disease progression in multiple myeloma and Waldenstrom macroglobulinemia (2008), Blood, 112, 5111-5121.
Organisms: Homo sapiens
Protein: HAS1 (Q92839) (isoform HAS1; patients with multiple myeloma and Waldenstrom macroglobulinemia)
Source tissue: B-cell; PBMC cell (CD34+); plasma cell; T-cell
Application: medicine (somatic HAS1 genetic variations occur in all hematopoietic cells tested, including normal CD34 hematopoietic progenitor cells and T cells, or as tumor-specific genretic variations restricted to malignant B and plasma cells. HAS1 genetic variations direct aberrant HAS1 intronic splicing. Nearly all newly identified inherited and somatic genetic variations in multiple myeloma and/or Waldenstrom macroglobulinemia are absent from B chronic lymphocytic leukemia, nonmalignant disease, and healthy donors)
Names used: hyaluronan synthase 1

Nykopp, T.; Rilla, K.; Sironen, R.; Tammi, M.; Tammi, R.; Hämäläinen, K.; Heikkinen, A.; Komulainen, M.; Kosma, V.; Anttila, M. Expression of hyaluronan synthases (HAS1-3) and hyaluronidases (HYAL1-2) in serous ovarian carcinomas: Inverse correlation between HYAL1 and hyaluronan content (2009), BMC Cancer, 9, 143.
Organisms: Homo sapiens
Protein: HAS3 (O00219), HAS2 (Q92819) (HAS3 (O00219): isoform HAS3; HAS2 (Q92819): isoform HAS2)
Source tissue: ovarian serous carcinoma cell (serous epithelial ovarian tumor); ovary (serous epithelial ovarian tumor); ovary epithelium cell line (serous epithelial ovarian tumor)
Application: medicine (in serous epithelial ovarian tumors, expression of HAS1 is low or absent. The levels of HAS2 and HAS3 mRNA are not consistently increased in the carcinomas, and are not significantly correlated with HAS protein or hyaluronan accumulation in individual samples)
Names used: Has3; hyaluronan synthase 2

Campo, G.M.; Avenoso, A.; Campo, S.; DAscola, A.; Traina, P.; Calatroni, A. Effect of cytokines on hyaluronan synthase activity and response to oxidative stress by fibroblasts (2009), Br. J. Biomed. Sci., 66, 28-36.
Organisms: Homo sapiens
Protein: HAS3 (O00219), HAS2 (Q92819), HAS1 (Q92839) (HAS3 (O00219): isoform HAS3; HAS2 (Q92819): isoform HAS2; HAS1 (Q92839): isoform HAS1)
Expression: down-regulated (transforming grwoth factor 1beta significantly inhibits HAS3 expression and protein formation); up-regulated (both tumor necrosis factor TNFalpha and interferon INFgamma significantly induce HAS3 expression); up-regulated (both tumor necrosis factor TNFalpha and transforming growth factor 1beta significantly increase HAS1 expression and protein synthesis. Exposure to reactive oxygen species results in increased gene expression and protein formation of HAS1); up-regulated (both tumor necrosis factor TNFalpha and transforming growth factor 1beta significantly increase HAS2 expression and protein synthesis. Exposure to reactive oxygen species results in increased gene expression and protein formation of HAS2)
Source tissue: DPK-SKDF-H cell; DPK-SKDF-H cell (skin dermal fibroblast cell)

Kultti, A.; Pasonen-Seppaenen, S.; Jauhiainen, M.; Rilla, K.J.; Kaernae, R.; Pyoeriae, E.; Tammi, R.H.; Tammi, M.I. 4-Methylumbelliferone inhibits hyaluronan synthesis by depletion of cellular UDP-glucuronic acid and downregulation of hyaluronan synthase 2 and 3 (2009), Exp. Cell Res., 315, 1914-1923.
Organisms: Homo sapiens
Protein: HAS3 (O00219), HAS2 (Q92819) (HAS3 (O00219): isoform HAS3; HAS2 (Q92819): isoform HAS2)
Function: physiological function (the reduction of hyaluronan caused by enzyme downregulation through 4-methylumbelliferone is associated with a significant inhibition of cell migration, proliferation and invasion)
Expression: down-regulated (HAS2 is the major isoenzyme in MCF-7 cells. The mRNA expression is lowered by 4-methylumbelliferone by 81% in MCF-7 cells, and by 88% in A2058 cells. Both HAS substrate and HAS2 and/or HAS3 mRNA are targeted by 4-methylumbelliferone. The reduction of hyaluronan caused by 4-methylumbelliferone is associated with a significant inhibition of cell migration, proliferation and invasion); down-regulated (in MDA-MB-361, A2058 and SKOV-3 cells, treatment with 4-methylumbelliferone decreases HAS3 mRNA by 84-60%. The reduction of hyaluronan caused by 4-methylumbelliferone is associated with a significant inhibition of cell migration, proliferation and invasion)
Source tissue: A-2058 cell; MCF-7 cell; MDA-MB-361 cell; SKOV-3 cell; UT-SCC-118 cell
Names used: hyaluronan synthase 3

Makkonen, K.M.; Pasonen-Seppaenen, S.; Toerroenen, K.; Tammi, M.I.; Carlberg, C. Regulation of the hyaluronan synthase 2 gene by convergence in cyclic AMP response element-binding protein and retinoid acid receptor signaling (2009), J. Biol. Chem., 284, 18270-18281.
Organisms: Homo sapiens
Protein: HAS2 (Q92819)
Expression: up-regulated (isoform HAS2 is a primary target of the cAMP activator forskolin and the nuclear hormone alltrans-retinoic acid. Forskolin and all-trans-retinoic acid modulate the formation of complexes between transcription factor CREB1 and retinoic acid receptor with various co-regulators at the predicted sites.Mediator MED1 and co-repressor nuclear receptor co-repressor NCoR1 are central for the all-trans-retinoic acid induction of the HAS2 gene and CREB-binding protein CBP dominates its forskolin response)

Ghosh, A.; Kuppusamy, H.; Pilarski, L.M. Aberrant splice variants of HAS1 (hyaluronan synthase 1) multimerize with and modulate normally spliced HAS1 protein: a potential mechanism promoting human cancer (2009), J. Biol. Chem., 284, 18840-18850.
Organisms: Homo sapiens
Protein: HAS1 (Q92839) (isoform HAS1)
Expression: comparison of full-length HAS1 isoform and its splice variants Va, Vb, and Vc. When co-expressed, the properties of HAS1 variants are dominant over those of full length HAS1. Full length HAS1 appears to be diffusely expressed in the cell, but HAS1 variants are concentrated in the cytoplasm and/or Golgi apparatus. HAS1 variants synthesize detectable de novo hyaluronan intracellularly. Each of the HAS1 variants is able to relocalize full length HAS1 protein from diffuse cytoskeleton-anchored locations to deeper cytoplasmic spaces. The HAS1-variants-mediated relocalization occurs through strong molecular interactions, which also serve to protect full length HAS1 from its otherwise high turnover kinetics additional information
Subunits: More in co-transfected cells, full length HAS1 and HAS1 splice variants interact with themselves and with each other to form heteromeric multiprotein assemblies
Application: medicine HAS1 variant Vc is transforming in vitro and tumorigenic in vivo when introduced as a single oncogene to untransformed cells. In co-transfected cells, full length HAS1 and HAS1 variants interact with themselves and with each other to form heteromeric multiprotein assemblies
Names used: hyaluronan synthase 1

Vigetti, D.; Genasetti, A.; Karousou, E.; Viola, M.; Clerici, M.; Bartolini, B.; Moretto, P.; De Luca, G.; Hascall, V.C.; Passi, A. Modulation of hyaluronan synthase activity in cellular membrane fractions (2009), J. Biol. Chem., 284, 30684-30694.
Organisms: Homo sapiens
Substrates and products: UDP-D-glucosamine + UDP-D-glucuronate -> [beta-D-glucosaminyl(1-4)beta-D-glucuronosyl(1-3)]n + n UDP
Activators (+): interleukin 1beta (activation of enzyme in plasma membrane fraction); phorbol 12-myristate 13-acetate (activation of enzyme in plasma membrane fraction); platelet-derived growth factor BB (activation of enzyme in plasma membrane fraction); tunicamycin (significant increase in HAS activity in the cytosolic membrane fraction after tunicamycin treatment)
Inhibitors (-): not inhibitory: 4-methylumbeliferone
Localisation: membrane (fraction containing membrane proteins from the endoplasmic reticulum and Golgi apparatus); plasma membrane
Source tissue: ECV-304 cell; U-937 cell
Post-translational modification: glycoprotein (HAS activity can be modulated by post-translational modification, such as phosphorylation and N-glycosylation); phosphoprotein (HAS activity can be modulated by post-translational modification, such as phosphorylation and N-glycosylation)
Application: analysis (quantification of newly synthesized hyaluronan by polyacrylamide gel electrophoresis of fluorophore-labeled saccharides and high performance liquid chromatography. The method measures HAS activity in the plasma membrane fraction and also in the cytosolic membranes. The technique is used to evaluate the effects of 4-methylumbeliferone, phorbol 12-myristate 13-acetate, interleukin 1, platelet-derived growth factor BB, and tunicamycin on HAS activities)

Ruegheimer, L.; Olerud, J.; Johnsson, C.; Takahashi, T.; Shimizu, K.; Hansell, P. Hyaluronan synthases and hyaluronidases in the kidney during changes in hydration status (2009), Matrix Biol., 28, 390-395.
Organisms: Rattus norvegicus
Protein: Has2 (O35776) (Has2 (O35776): isoform HAS2)
Expression: down-regulated (reduced HAS 2 gene expression and increased excreted urinary hyaluronidase activity during dehydration contribute to the reduced amount of hyaluronan and to antidiuretic response)
Source tissue: kidney (strong expression of HAS2 mRNA); kidney (weak expression of HAS1 and HAS3 mRNA)
Application: medicine (HAS 2 appears to be a major contributor to the baseline levels of hyaluronan. Reduced HAS 2 gene expression and increased excreted urinary hyaluronidase activity during dehydration contribute to the reduced amount of hyaluronan and to antidiuretic response. In hydrated animals, the diuretic response is followed by a 58% elevation in papillary hyaluronan and a 45% reduction in the excreted urinary hyaluronidase activity. No difference is determined in HAS 13 mRNA or HYAL 1, 34 mRNA expression. In dehydrated animals, antidiuresis is followed by a 22% reduction in papillary hyaluronan and a 62% elevation in excreted urinary hyaluronidase activity. Plasma vasopressin is 2.8-fold higher in dehydrated versus hydrated rats); medicine (in hydrated animals, the diuretic response is followed by a 58% elevation in papillary hyaluronan and a 45% reduction in the excreted urinary hyaluronidase activity. No difference is determined in HAS 13 mRNA or HYAL 1, 34 mRNA expression. In dehydrated animals, antidiuresis is followed by a 22% reduction in papillary hyaluronan and a 62% elevation in excreted urinary hyaluronidase activity. Plasma vasopressin is 2.8-fold higher in dehydrated versus hydrated rats)

Dunn, K.M.; Lee, P.K.; Wilson, C.M.; Iida, J.; Wasiluk, K.R.; Hugger, M.; McCarthy, J.B. Inhibition of hyaluronan synthases decreases matrix metalloproteinase-7 (MMP-7) expression and activity (2009), Surgery, 145, 322-329.
Organisms: Homo sapiens
Protein: HAS3 (O00219), HAS2 (Q92819) (HAS3 (O00219): isoform HAS3; HAS2 (Q92819): isoform HAS2)
Function: physiological function (inhibition of HAS2 expression by siRNA decreases matrix metalloprotein MMP-7 expression by about 20%, and dramaticlly decreases MMP-7 protein, and enzymatic activity. HAS isoforms and hyaluronan may mediate cellular invasion via changes in matrix metalloprotein MMP-7 expression); physiological function (inhibition of HAS2 expression by siRNA decreases matrix metalloprotein MMP-7 expression by about 30%, and dramaticlly decreases MMP-7 protein, and enzymatic activity. HAS isoforms and hyaluronan may mediate cellular invasion via changes in matrix metalloprotein MMP-7 expression)
Source tissue: SW-620 cell

Medina, A.P.; Lin, J.; Weigel, P.H. Hyaluronan synthase mediates dye translocation across liposomal membranes (2012), BMC Biochem., 13, 2-2.
Organisms: Streptococcus dysgalactiae subsp. equisimilis
Inhibitors (-): heating, oxidization or cysteine modification with N-ethylmaleimide inhibit the enzyme; N-ethylmaleimide
Function: physiological function (hyaluronan synthase mediates dye translocation across liposomal membranes)
Localisation: plasma membrane
Variants: K48E (site-directed mutagenesis, alteration of K48 within membrane domain 2 causes decreased activity and HA product size); K48F (site-directed mutagenesis, alteration of K48 within membrane domain 2 causes decreased activity and HA product size); addition of purified HAS to liposomes preloaded with the fluorophore Cascade Blue, CB, which is translocated through the membrane and secreted by HAS, overview. SeHAS-mediated CB efflux is greater from liposomes made with an activating lipid, tetraoleoyl cardiolipin, compared to an inactivating lipid, tetramyristoyl cardiolipin
Subunits: monomer
Names used: HAS

Nykopp, T.K.; Rilla, K.; Tammi, M.I.; Tammi, R.H.; Sironen, R.; Haemaelaeinen, K.; Kosma, V.M.; Heinonen, S.; Anttila, M. Hyaluronan synthases (HAS1-3) and hyaluronidases (HYAL1-2) in the accumulation of hyaluronan in endometrioid endometrial carcinoma (2010), BMC Cancer, 10, 512.
Organisms: Homo sapiens
Protein: isozymes HAS1, HAS2 and HAS3
Source tissue: epithelium; while immunoreactivity for HASs increases in the cancer cells, tumor mRNA levels for HASs are not changed, suggesting that reduced turnover of HAS protein may also have contributed to the accumulation of hyaluronan, quantitative expression analysis, overview; uterine endometrial carcinoma cell (35 endometrial tissue biopsies from 35 patients, including proliferative and secretory endometrium, post-menopausal proliferative endometrium, complex atypical hyperplasia, grade 1 and grade 2 + 3 endometrioid adenocarcinomas. Immunoreactivity of all HAS proteins is increased in the cancer epithelium); uterine endometrium
Cloning: genes HAS1, HAS2 and HAS3, quantitative expression analysis in benign and malign endometrial tissue